Biomass and maintenance functions in Escherichia coli BL21(DE3)
Subsystem of iEC1356_Bl21DE3, a genome-scale metabolic model of Escherichia coli BL21(DE3). It holds 4 reactions and 2 genes.
The model file names no subsystems; reactions are grouped by the subsystem or pathway that their identifiers have in BiGG, VMH, KEGG or MetaCyc, so a group may be only a fragment of its pathway.

reaction | equation | compartment | EC | gene rule | PMID
E. coli biomass objective function (iJO1366) - WT - with 53.95 GAM estimate | 0.000223 10-Formyltetrahydrofolate [cytosol] + 0.000223 2-Demethylmenaquinol 8 [cytosol] + 2.5e-05 [2Fe-2S] iron-sulfur cluster [cytosol] + 0.000248 [4Fe-4S] iron-sulfur cluster [cytosol] + 0.000223 5-Methyltetrahydrofolate [cytosol] + 0.000279 Acetyl-CoA [cytosol] + 0.000223 Adenosylcobalamin [cytosol] + 0.499149 L-Alanine [cytosol] + 0.000223 S-Adenosyl-L-methionine [cytosol] + 0.28742 L-Arginine [cytosol] + 0.234232 L-Asparagine [cytosol] + 0.234232 L-Aspartate [cytosol] + 54.12 ATP [cytosol] + 0.000116 Bis-molybdopterin guanine dinucleotide [cytosol] + 2e-06 Biotin [cytosol] + 0.004952 Calcium [cytosol] + 0.000223 Chorismate [cytosol] + 0.004952 Chloride [cytosol] + 0.002944 Cardiolipin (tetrahexadecanoyl, n-C16:0) [periplasm] + 0.00229 Cardiolipin (tetrahexadec-9-enoyl, n-C16:1) [periplasm] + 0.00118 Cardiolipin (tetraoctadec-11-enoyl, n-C18:1) [periplasm] + 0.000168 CoA [cytosol] + 2.4e-05 Co2+ [cytosol] + 0.008151 Core oligosaccharide lipid A [extracellular space] + 0.129799 CTP [cytosol] + 0.000674 Copper [cytosol] + 0.088988 L-Cysteine [cytosol] + 0.024805 DATP [cytosol] + 0.025612 DCTP [cytosol] + 0.025612 DGTP [cytosol] + 0.024805 DTTP [cytosol] + 0.000223 Enterochelin [cytosol] + 0.000223 FAD [cytosol] + 0.006388 Fe2+ [cytosol] + 0.007428 Iron (Fe3+) [cytosol] + 0.255712 L-Glutamine [cytosol] + 0.255712 L-Glutamate [cytosol] + 0.595297 Glycine [cytosol] + 0.154187 Glycogen [cytosol] + 0.000223 Reduced glutathione [cytosol] + 0.209121 GTP [cytosol] + 48.7529 H2O [cytosol] + 0.000223 Heme O [cytosol] + 0.092056 L-Histidine [cytosol] + 0.282306 L-Isoleucine [cytosol] + 0.18569 Potassium [cytosol] + 0.437778 L-Leucine [cytosol] + 3e-06 Lipoate (protein bound) [cytosol] + 0.333448 L-Lysine [cytosol] + 3.1e-05 Malonyl CoA [cytosol] + 0.149336 L-Methionine [cytosol] + 0.008253 Magnesium [cytosol] + 0.000223 5,10-Methylenetetrahydrofolate [cytosol] + 0.000658 Manganese [cytosol] + 7e-06 Molybdate [cytosol] + 7e-06 Molybdopterin cytosine dinucleotide [cytosol] + 7e-06 Molybdopterin guanine dinucleotide [cytosol] + 0.000223 Menaquinol 8 [cytosol] + 0.001345 Two linked disacharide tripeptide murein units (uncrosslinked, middle of chain) [periplasm] + 0.000605 Two disacharide linked murein units, tripeptide crosslinked tetrapeptide (A2pm->D-ala) (middle of chain) [periplasm] + 0.005381 Two linked disacharide tetrapeptide murein units (uncrosslinked, middle of chain) [periplasm] + 0.005448 Two disacharide linked murein units, tetrapeptide corsslinked tetrapeptide (A2pm->D-ala) (middle of chain) [periplasm] + 0.000673 Three disacharide linked murein units (tetrapeptide crosslinked tetrapeptide (A2pm->D-ala) & tetrapeptide corsslinked tetrapeptide (A2pm->D-ala)) (middle of chain) [periplasm] + 0.001787 NAD+ [cytosol] + 4.5e-05 NADH [cytosol] + 0.000112 NADP+ [cytosol] + 0.000335 NADPH [cytosol] + 0.012379 Ammonium [cytosol] + 0.000307 Nickel [cytosol] + 0.012366 Phosphatidylethanolamine (dihexadecanoyl, n-C16:0) [cytosol] + 0.031798 Phosphatidylethanolamine (dihexadecanoyl, n-C16:0) [periplasm] + 0.009618 Phosphatidylethanolamine (dihexadec-9enoyl, n-C16:1) [cytosol] + 0.024732 Phosphatidylethanolamine (dihexadec-9enoyl, n-C16:1) [periplasm] + 0.004957 Phosphatidylethanolamine (dioctadec-11-enoyl, n-C18:1) [cytosol] + 0.012747 Phosphatidylethanolamine (dioctadec-11-enoyl, n-C18:1) [periplasm] + 0.005707 Phosphatidylglycerol (dihexadecanoyl, n-C16:0) [cytosol] + 0.004892 Phosphatidylglycerol (dihexadecanoyl, n-C16:0) [periplasm] + 0.004439 Phosphatidylglycerol (dihexadec-9-enoyl, n-C16:1) [cytosol] + 0.003805 Phosphatidylglycerol (dihexadec-9-enoyl, n-C16:1) [periplasm] + 0.002288 Phosphatidylglycerol (dioctadec-11-enoyl, n-C18:1) [cytosol] + 0.001961 Phosphatidylglycerol (dioctadec-11-enoyl, n-C18:1) [periplasm] + 0.180021 L-Phenylalanine [cytosol] + 0.000223 Protoheme [cytosol] + 0.214798 L-Proline [cytosol] + 0.03327 Putrescine [cytosol] + 0.000223 Pyridoxal 5'-phosphate [cytosol] + 0.000223 Ubiquinol-8 [cytosol] + 0.000223 Riboflavin [cytosol] + 0.209684 L-Serine [cytosol] + 0.000223 Siroheme [cytosol] + 0.004126 Sulfate [cytosol] + 0.006744 Spermidine [cytosol] + 9.8e-05 Succinyl-CoA [cytosol] + 0.000223 5,6,7,8-Tetrahydrofolate [cytosol] + 0.000223 Thiamine diphosphate [cytosol] + 0.246506 L-Threonine [cytosol] + 0.055234 L-Tryptophan [cytosol] + 0.133993 L-Tyrosine [cytosol] + 5.5e-05 Undecaprenyl diphosphate [cytosol] + 0.140101 UTP [cytosol] + 0.411184 L-Valine [cytosol] + 0.000324 Zinc [cytosol] -> 53.95 ADP [cytosol] + 53.95 H+ [cytosol] + 53.9459 Phosphate [cytosol] + 0.749831 Diphosphate [cytosol] | several | - | - | -
E. coli biomass objective function (iJO1366) - core - with 53.95 GAM estimate | 0.000223 10-Formyltetrahydrofolate [cytosol] + 2.6e-05 [2Fe-2S] iron-sulfur cluster [cytosol] + 0.000223 2-Octaprenyl-6-hydroxyphenol [cytosol] + 0.00026 [4Fe-4S] iron-sulfur cluster [cytosol] + 0.513689 L-Alanine [cytosol] + 0.000223 S-Adenosyl-L-methionine [cytosol] + 0.295792 L-Arginine [cytosol] + 0.241055 L-Asparagine [cytosol] + 0.241055 L-Aspartate [cytosol] + 54.1248 ATP [cytosol] + 0.000122 Bis-molybdopterin guanine dinucleotide [cytosol] + 2e-06 Biotin [cytosol] + 0.005205 Calcium [cytosol] + 0.005205 Chloride [cytosol] + 0.000576 CoA [cytosol] + 2.5e-05 Co2+ [cytosol] + 0.133508 CTP [cytosol] + 0.000709 Copper [cytosol] + 0.09158 L-Cysteine [cytosol] + 0.026166 DATP [cytosol] + 0.027017 DCTP [cytosol] + 0.027017 DGTP [cytosol] + 0.026166 DTTP [cytosol] + 0.000223 FAD [cytosol] + 0.006715 Fe2+ [cytosol] + 0.007808 Iron (Fe3+) [cytosol] + 0.26316 L-Glutamine [cytosol] + 0.26316 L-Glutamate [cytosol] + 0.612638 Glycine [cytosol] + 0.215096 GTP [cytosol] + 48.6015 H2O [cytosol] + 0.094738 L-Histidine [cytosol] + 0.290529 L-Isoleucine [cytosol] + 0.195193 Potassium [cytosol] + 0.019456 KDO(2)-lipid IV(A) [extracellular space] + 0.450531 L-Leucine [cytosol] + 0.343161 L-Lysine [cytosol] + 0.153686 L-Methionine [cytosol] + 0.008675 Magnesium [cytosol] + 0.000223 5,10-Methylenetetrahydrofolate [cytosol] + 0.000691 Manganese [cytosol] + 7e-06 Molybdate [cytosol] + 0.013894 Two disacharide linked murein units, pentapeptide crosslinked tetrapeptide (A2pm->D-ala) (middle of chain) [periplasm] + 0.001831 NAD+ [cytosol] + 0.000447 NADP+ [cytosol] + 0.013013 Ammonium [cytosol] + 0.000323 Nickel [cytosol] + 0.017868 Phosphatidylethanolamine (dihexadecanoyl, n-C16:0) [cytosol] + 0.045946 Phosphatidylethanolamine (dihexadecanoyl, n-C16:0) [periplasm] + 0.054154 Phosphatidylethanolamine (dihexadec-9enoyl, n-C16:1) [cytosol] + 0.02106 Phosphatidylethanolamine (dihexadec-9enoyl, n-C16:1) [periplasm] + 0.185265 L-Phenylalanine [cytosol] + 0.000223 Protoheme [cytosol] + 0.221055 L-Proline [cytosol] + 0.000223 Pyridoxal 5'-phosphate [cytosol] + 0.000223 Riboflavin [cytosol] + 0.215792 L-Serine [cytosol] + 0.000223 Siroheme [cytosol] + 0.004338 Sulfate [cytosol] + 0.000223 5,6,7,8-Tetrahydrofolate [cytosol] + 0.000223 Thiamine diphosphate [cytosol] + 0.253687 L-Threonine [cytosol] + 0.056843 L-Tryptophan [cytosol] + 0.137896 L-Tyrosine [cytosol] + 5.5e-05 Undecaprenyl diphosphate [cytosol] + 0.144104 UTP [cytosol] + 0.423162 L-Valine [cytosol] + 0.000341 Zinc [cytosol] -> 53.95 ADP [cytosol] + 53.95 H+ [cytosol] + 53.9457 Phosphate [cytosol] + 0.773903 Diphosphate [cytosol] | several | - | - | -
ATP maintenance requirement | ATP + H2O -> ADP + H+ + Phosphate | cytosol | 3.6.1.5, 3.6.3.34, 3.6.3.20, 3.6.3.53, 3.6.3.8, 3.6.3.32, 3.6.4.12, 3.6.3.48, 3.6.3.40, 3.6.3.9, 3.6.3.23, 3.6.3.22, 3.6.3.54, 3.6.3.1, 3.6.1.8, 3.6.3.29, 3.6.3.17, 3.6.3.50, 3.6.3.39, 3.6.3.19, 3.6.3.4, 3.6.3.35, 3.6.3.16, 3.6.4.4, 3.6.3.37, 3.6.4.8, 3.6.3.31, 3.6.3.6, 3.6.4.5, 3.6.3.52, 3.6.3.2, 3.6.3.14, 3.6.3.51, 3.6.3.25, 3.6.3.38, 3.6.3.33, 3.6.3.43, 3.6.4.10, 3.6.4.13, 3.6.3.3, 3.6.3.10, 3.6.3.24, 3.6.3.44, 3.6.3.15, 3.6.3.5, 3.6.1.3, 3.6.1.15, 3.6.4.2, 3.6.4.3, 3.6.3.42, 3.6.3.11, 3.6.3.28, 3.6.3.30, 3.6.4.1, 3.6.4.11, 3.6.3.47, 3.6.4.6, 3.6.3.36, 3.6.3.21, 3.6.3.12, 3.6.3.18, 3.6.3.26, 3.6.3.27, 3.6.3.7, 3.6.4.9, 3.6.4.7, 3.6.3.46, 3.6.3.41, 3.6.3.49 | - | -
Nucleoside-triphosphatase (ATP) | ATP + H2O -> ADP + H+ + Phosphate | cytosol | 3.6.1.5, 3.6.3.34, 3.6.3.20, 3.6.3.53, 3.6.3.8, 3.6.3.32, 3.6.4.12, 3.6.3.48, 3.6.3.40, 3.6.3.9, 3.6.3.23, 3.6.3.22, 3.6.3.54, 3.6.3.1, 3.6.1.8, 3.6.3.29, 3.6.3.17, 3.6.3.50, 3.6.3.39, 3.6.3.19, 3.6.3.4, 3.6.3.35, 3.6.3.16, 3.6.4.4, 3.6.3.37, 3.6.4.8, 3.6.3.31, 3.6.3.6, 3.6.4.5, 3.6.3.52, 3.6.3.2, 3.6.3.14, 3.6.3.51, 3.6.3.25, 3.6.3.38, 3.6.3.33, 3.6.3.43, 3.6.4.10, 3.6.4.13, 3.6.3.3, 3.6.3.10, 3.6.3.24, 3.6.3.44, 3.6.3.15, 3.6.3.5, 3.6.1.3, 3.6.1.15, 3.6.4.2, 3.6.4.3, 3.6.3.42, 3.6.3.11, 3.6.3.28, 3.6.3.30, 3.6.4.1, 3.6.4.11, 3.6.3.47, 3.6.4.6, 3.6.3.36, 3.6.3.21, 3.6.3.12, 3.6.3.18, 3.6.3.26, 3.6.3.27, 3.6.3.7, 3.6.4.9, 3.6.4.7, 3.6.3.46, 3.6.3.41, 3.6.3.49 | ECD_RS03115 or ECD_RS21225 | -

Genes: ECD_RS03115, ECD_RS21225